Drug: Paroxetine mesylate (USAN)
KEGG drug D05375
Also called: Brisdelle (TN); Pexeva (TN)

[Properties]
  Formula: C19H20FNO3. CH4SO3
  Exact mass: 425.1308
  Mol weight: 425.47

[Efficacy]
  Antidepressant, Selective serotonin reuptake inhibitor (SSRI)

[Diseases]
  Major depressive disorder
  Obsessive compulsive disorder
  Panic disorder
  Generalized anxiety disorder

[Targets]
  SLC6A4 (HTT)

[Pathways of the targets]
  Serotonergic synapse (hsa04726)

[Metabolism]
  Enzyme: CYP2D6

[Interactions]
  CYP inhibition: CYP2D6

[Class]
  Neuropsychiatric agent
  DG01659  Selective serotonin reuptake inhibitor (SSRI)
  Metabolizing enzyme substrate
  DG01644  CYP2D6 substrate
  Metabolizing enzyme inhibitor
  DG01645  CYP2D6 inhibitor

[Classification]
  Anatomical Therapeutic Chemical (ATC) classification > N NERVOUS SYSTEM > N06 PSYCHOANALEPTICS > N06A ANTIDEPRESSANTS > N06AB Selective serotonin reuptake inhibitors > N06AB05 Paroxetine
  USP drug classification > Antidepressants > SSRIs/SNRIs (Selective Serotonin Reuptake Inhibitors/Serotonin and Norepinephrine Reuptake Inhibitors) > Paroxetine
  USP drug classification > Anxiolytics > SSRIs/SNRIs (Selective Serotonin Reuptake Inhibitors/Serotonin and Norepinephrine Reuptake Inhibitors) > Paroxetine
  Drug groups > Neuropsychiatric agent > DG01659  Selective serotonin reuptake inhibitor (SSRI) > DG00944  Paroxetine
  Drug groups > Metabolizing enzyme substrate > DG01644  CYP2D6 substrate > DG00944  Paroxetine
  Drug groups > Metabolizing enzyme inhibitor > DG01645  CYP2D6 inhibitor > DG00944  Paroxetine
  Target-based classification of drugs > Transporters > Solute carrier family > SLC6 > SLC6A4 (HTT)
  Drug metabolizing enzymes and transporters [br08309.html] > Drug metabolizing enzymes
  Pharmacogenomic biomarkers [br08341.html] > Polymorphisms and mutations affecting drug response

[Comment]
  Fluoxetine derivative
  ATC code: N06AB05
  Chemical structure group: DG00944
  Product (DG00944): D02260<JP/US> D05374<US> D05375<US>

[Cross-references]
  CAS: 217797-14-3
  PubChem: 47207051
  LigandBox: D05375
